An enzyme

[Reaction]
UDP-4-amino-4,6-dideoxy-N-acetyl-beta-L-altrosamine + 2-oxoglutarate = UDP-2-acetamido-2,6-dideoxy-beta-L-arabino-hex-4-ulose + L-glutamate

[Reactions in KEGG]
UDP-4-amino-4,6-dideoxy-N-acetyl-beta-L-altrosamine + 2-Oxoglutarate <=> UDP-2-acetamido-2,6-dideoxy-beta-L-arabino-hexos-4-ulose + L-Glutamate (R09825)

[Substrates]
UDP-4-amino-4,6-dideoxy-N-acetyl-beta-L-altrosamine; 2-oxoglutarate

[Products]
UDP-2-acetamido-2,6-dideoxy-beta-L-arabino-hex-4-ulose; L-glutamate

[Pathways]
O-Antigen nucleotide sugar biosynthesis (map00541)
Metabolic pathways (map01100)

The enzyme described above: UDP-4-amino-4,6-dideoxy-N-acetyl-beta-L-altrosamine transaminase
EC 2.6.1.92
Class: Transferases > Transferring nitrogenous groups > Transaminases
Systematic name: UDP-4-amino-4,6-dideoxy-N-acetyl-beta-L-altrosamine:2-oxoglutarate transaminase
Also called: PseC; UDP-4-amino-4,6-dideoxy-N-acetyl-beta-L-altrosamine:2-oxoglutarate aminotransferase; UDP-beta-L-threo-pentapyranos-4-ulose transaminase; UDP-4-dehydro-6-deoxy-D-glucose transaminase

[Comment]
A pyridoxal 5'-phosphate protein. The enzyme transfers the primary amino group of L-glutamate to C-4'' of UDP-4-dehydro sugars, forming a C-N bond in a stereo configuration opposite to that of UDP. The enzyme from the bacterium Bacillus cereus has been shown to act on UDP-2-acetamido-2,6-dideoxy-beta-L-arabino-hex-4-ulose, UDP-beta-L-threo-pentapyranos-4-ulose, UDP-4-dehydro-6-deoxy-D-glucose, and UDP-2-acetamido-2,6-dideoxy-alpha-D-xylo-hex-4-ulose. cf. EC 2.6.1.34, UDP-N-acetylbacillosamine transaminase, which catalyses a similar reaction, but forms the C-N bond in the same stereo configuration as that of UDP.

[Orthologs]
UDP-4-amino-4,6-dideoxy-N-acetyl-beta-L-altrosamine / UDP-2-acetamido-4-dehydro-2,6-dideoxyglucose transaminase (aatB, pat, K25626)
UDP-4-amino-4,6-dideoxy-L-N-acetyl-beta-L-altrosamine transaminase (pseC, K15895)

[History]
EC 2.6.1.92 created 2011, modified 2018

[References]
Schoenhofen IC et al. Functional characterization of dehydratase/aminotransferase pairs from Helicobacter and Campylobacter: enzymes distinguishing the pseudaminic acid and bacillosamine biosynthetic pathways. J Biol Chem 281:723-32 (2006) PMID:16286454
Schoenhofen IC et al. Structural and functional characterization of PseC, an aminotransferase involved in the biosynthesis of pseudaminic acid, an essential flagellar modification in Helicobacter pylori. J Biol Chem 281:8907-16 (2006) PMID:16421095
Mostafavi AZ and Troutman JM. Biosynthetic assembly of the Bacteroides fragilis capsular polysaccharide A precursor bactoprenyl diphosphate-linked acetamido-4-amino-6-deoxygalactopyranose. Biochemistry 52:1939-49 (2013) PMID:23458065
Hwang S et al. The biosynthesis of UDP-d-FucNAc-4N-(2)-oxoglutarate (UDP-Yelosamine) in Bacillus cereus ATCC 14579: Pat and Pyl, an aminotransferase and an ATP-dependent Grasp protein that ligates 2-oxoglutarate to UDP-4-amino-sugars. J Biol Chem 289:35620-32 (2014) PMID:25368324
